One subsystem of Published model iMO1056, a genome-scale metabolic model of Pseudomonas aeruginosa PAO1: 12 reactions and 18 genes.
The model file names no subsystems; reactions are grouped by the subsystem or pathway that their identifiers have in BiGG, VMH, KEGG or MetaCyc, so a group may be only a fragment of its pathway.

1. anthranilate phosphoribosyltransferase, EC 2.4.2.18
   Anthranilate + 5-Phospho-alpha-D-ribose 1-diphosphate -> Diphosphate + N-(5-Phospho-D-ribosyl)anthranilate  (cytosol)
   Genes: trpD

2. 3-dehydroquinate synthase, EC 4.2.3.4
   2-Dehydro-3-deoxy-D-arabino-heptonate 7-phosphate -> 3-Dehydroquinate + Phosphate  (cytosol)
   Genes: aroB

3. indole-3-glycerol-phosphate synthase, EC 4.1.1.48
   1-(2-Carboxyphenylamino)-1-deoxy-D-ribulose 5-phosphate + H+ -> C'-(3-Indolyl)-glycerol 3-phosphate + CO2 + H2O  (cytosol)
   Genes: trpC

4. tryptophan synthase (indoleglycerol phosphate), EC 4.2.1.20
   C'-(3-Indolyl)-glycerol 3-phosphate + L-Serine -> Glyceraldehyde 3-phosphate + H2O + L-Tryptophan  (cytosol)
   Genes: trpA and trpB

5. phenylalanine transaminase, EC 2.6.1.1, 2.6.1.5, 2.6.1.57
   2-Oxoglutarate + L-Phenylalanine <-> L-Glutamate + Phenylpyruvate  (cytosol)
   Genes: phhC or PA3139

6. tyrosine transaminase, EC 2.6.1.1, 2.6.1.5, 2.6.1.57
   2-Oxoglutarate + L-Tyrosine <-> 3-(4-Hydroxyphenyl)pyruvate + L-Glutamate  (cytosol)
   Genes: PA4722 or PA3798 or PA4132 or PA2032 or PA2828 or PA2897 or PA3659

7. shikimate kinase, EC 2.7.1.71
   ATP + Shikimate -> ADP + H+ + Shikimate 5-phosphate  (cytosol)
   Genes: aroK

8. 3-phosphoshikimate 1-carboxyvinyltransferase, EC 2.5.1.19
   Phosphoenolpyruvate + Shikimate 5-phosphate <-> 5-O-(1-Carboxyvinyl)-3-phosphoshikimate + Phosphate  (cytosol)
   Genes: PA3164

9. chorismate synthase, EC 4.2.3.5
   5-O-(1-Carboxyvinyl)-3-phosphoshikimate -> Chorismate + Phosphate  (cytosol)
   Genes: aroC

10. chorismate mutase, EC 5.4.99.5
   Chorismate -> Prephenate  (cytosol)
   Genes: pheA

11. prephenate dehydrogenase, EC 1.3.1.12
   Nicotinamide adenine dinucleotide + Prephenate -> 3-(4-Hydroxyphenyl)pyruvate + CO2 + Nicotinamide adenine dinucleotide - reduced  (cytosol)
   Genes: PA3164

12. prephenate dehydratase, EC 4.2.1.51, 4.2.1.91
   H+ + Prephenate -> CO2 + H2O + Phenylpyruvate  (cytosol)
   Genes: pheA

Subsystem: Tyrosine, Tryptophan, and Phenylalanine Metabolism